Biosynthesis of group 1 methanobactin in Methylosinus sp. LW4

Organism: Methylosinus sp. LW4 (NCBI taxon 136993)
Biosynthetic class: ribosomal, RiPP (RiPP type Methanobactin)
Locus: NZ_KB900627.1, positions 367500-375954. Evidence linking the locus to the compound: Gene expression correlated with compound production
Annotation: completeness complete, quality questionable.

Compounds
- group 1 methanobactin: also called man; SMILES CSCC[C@H](NC(=O)[C@@H]1CSSC[C@H](NC(=O)[C@H](CO)NC(=O)CNC(=O)SC2=C(O)[NH]C(C(=O)OC(C)C)=N2)C(=O)N[C@@H](CC2=CC=C(O)C=C2)C(=O)N2CCCC2C2=NC(O)=C([NH]2)C(=S)N[C@@H](CO)C(=O)N1)C(=O)O; database ids npatlas:NPA033449

Genes, in cluster order
- METLW4_RS0121355 (WP_018268272.1): hypothetical protein
- METLW4_RS0121360 (WP_018268273.1): hypothetical protein
- mbnC (METLW4_RS0121365, WP_018268274.1): methanobactin biosynthesis cassette protein MbnC. predicted role: biosynthetic; domains MbnC
- mbnB (METLW4_RS0121370, WP_018268275.1): methanobactin biosynthesis cassette protein MbnB. predicted role: biosynthetic; domains DUF692
- mbnA (METLW4_RS28040, WP_157235562.1): methanobactin
- METLW4_RS0121375 (WP_018268276.1): histidinol-phosphate transaminase. predicted role: biosynthetic, additional; domain order Aminotran_1_2; EC 2.6.1.9
- METLW4_RS28620 (WP_245258515.1): hypothetical protein
- METLW4_RS26715 (WP_157235566.1): RNA polymerase sigma factor. predicted role: regulatory

References: PMID 27527063